Foxn3 (MGI:MGI:1918625)
Organism: Mus musculus
Type: Gene Ontology causal activity model

Annotated activities:
- Foxn3 acts causally upstream of or within craniofacial suture morphogenesis [PMID 20691664]